Curated chemical-gene interactions, Comparative Toxicogenomics Database
Organism: Homo sapiens

The compound results in increased expression of mRNA:
- ADM, ANLN, ARHGAP8, ARHGAP9, ASNS, ASS1, ATF1, ATF4, ATF5, ATP1A2, AURKA, AURKB, B2M, BANF1, C1D, CARS1, CBX4, CCN2, CCNA2, CCNB2, CCNH, CDC25B, CDK1, CDK6, CDKN3, CDT1, CEBPB, CENPU, CENPW, CHAC1, CHKA, CKS2, CNN3, CNTN1, COL4A1, CREBRF, CTH, CTSL, CXCL1, DDIT3, DDIT4, DEK, DHX15, DLG4, DLGAP5, DLL1, DNAJB1, DNAJB14, DUSP4, DUSP6, EGR1, EIF1AX, EIF2S2, EIF4B, EIF4EBP1, EIF4G1, ERO1A, ETS1, EXO1, EXOSC8, RUMY3, FBL, FKBP4, FLNA, FOS, FOSB, FOSL1, FTH1, FTL, GADD45A, GADD45B, GATA2, GCLM, GDF15, GMNN, GRB10, GREB1, GSTM1, H1-0, H1-2, H2AC11, H2AC15, H2AC19, H2AC6, H2AC8, H2AZ1, H2BC13, H2BC14, H2BC15, H2BC3, H2BC5, H3C10, H3C2, H3C3, H3C4, HBA2, HERPUD1, HES1, HES5, HLA-A, HMGA2, HMOX1, HSP90AA1, HSPA1B, HSPA5, HSPA6, HSPB1, HSPD1, HSPE1, ID2, IDH3A, IKBIP, INSIG1, IPO5, IRF1, JMJD6, JUN, KIF15, KIF20A, KIF23, KLF5, KLF6, KNSTRN, LIG1, LUM, MAP1LC3B, MCL1, MCM7, MDK, MDM2, ME1, MKI67, MRPL14, MSH6, MTHFD2, MYC, MYO10, NEK2, NFKBIA, NFKBIZ, NME2, NOP58, NQO1, NR3C1, NUP50, OAZ1, PARP2, PCDH8, PGA5, PHGDH (PMID 33512557)
- PIK3C3, PLK1, PMAIP1, POLE3, POLR1C, POLR2H, PPIE, PPP1CB, PRR11, PSAT1, PTPN12, RAD51AP1, RBM6, RNASEH2A, ROBO1, RPL26, RPL28, RPL35, RPL36, RPS18, RPS25, RPS3, RPS5, RPSA, RRM2, RRP1B, S100A4, SERTAD1, SHCBP1, SLC3A2, SLC47A1, SLC7A5, SMC3, SMC4, SNAI2, SNHG8, SNRPD3, SPAG5, SPC25, SRM, SRSF10, SSB, SYTL1, TACC3, TAGLN, TNFRSF10B, TNFSF13B, TPX2, TRIB3, TRIM16L, TRUB2, TXNDC5, UBB, UBE2C, VEGFA, ZFAND2A, ZNF367, ZNG1A, ZRANB2 (PMID 33512557)
- CYP3A5, KLHL24, NOS3, PFKP (PMID 34642769)

The compound results in decreased expression of mRNA:
- ABHD6, ACP1, ADAM10, ADAM8, AKR1B1, AKR7A2, AKT1, ALDH7A1, AMER1, AP3M1, ARRDC4, ATMIN, ATP11C, ATP1B1, ATP6V1B2, B3GALT6, BCL2L13, BCL7B, BID, BMF, BPHL, BZW1, C2CD5, CALM1, CAST, CAT, CBLB, CBR1, CCL15, CD24, CD55, CDH10, CDH2, CDK5R1, CDK7, CEL, CEMIP2, COPS5, CPNE3, CPSF4, CRAMP1, CTNND1, CTTN, CYCS, CYP51A1, DAAM1, DCX, DDX60, DFFB, DIPK1A, DRD2, ELAVL1, ELMOD1, ENDOG, ENO2, EPHB2, ETV1, FAM174A, FEZ2, FIG4, FYN, FZD2, GABBR1, GAP43, GLDC, GLRX, GNAI2, GNB3, GPC1, GRIA2, GRIN2D, GRM4, GSTM2, GUCY2C, HDAC2, IFI6, IGF1R, IGFBP2, IKZF1, INA, ISL1, ITPR2, KDM3A, KDM5B, KIF5C, KLHL9, KYAT3, L1CAM, LAMP1, LILRB3, LMNA, LOXL1, LRRC41, MALAT1, MALT1, MAP1B, MAP2K4, MAP6, MAPK3, MAPT, METRN, MLLT11, MNAT1, MORN2, MSI2, MYL4, NCAN, MT-ND6, NEFL, NFATC3, NFIL3, NIT1, NNT, NOTCH3, NR2F1, NR5A1, NRCAM, NRG1, NRXN1, NTRK1, OLFML2B, ONECUT1, PAFAH1B3, PCDHA9, PEBP1, PEG10, PHKB, PHLDA1, PINK1, PIP4K2B, PITPNA, POU4F2, PPARD, PPP1R17, PRAF2, PRKACA, PRKAG1, PRKAR1A, PRKN, RAB31, RBM12B, RBX1, RFNG, SCOC, SEMA4B, SEMA6D, SGCB, SLC17A6, SLC1A2, SLC2A6 (PMID 33512557)
- SLC35A5, SLC39A10, SMC1A, SOCS2, SPDEF, SRD5A1, SSR1, SST, SYNE2, SYNGR3, TCF4, TCTA, TCTN1, TES, TFDP1, TGFB3, TLK2, TM9SF3, TMEM185A, TNC, TOMM70, TRIM13, TRPV1, TSG101, TST, TUBB2A, TUBB2B, TUT7, TXNIP, UBE2Q2, UBQLN2, UCHL1, UQCRFS1, USP14, VAPB, VEGFD, VGLL4, YWHAB, ZBTB41, ZNF589, ZNG1E, ZNG1F (PMID 33512557)
- CDC6, DDC (PMID 34642769)

The compound results in increased activity of protein:
- PPARG (PMID 20143881)

Effects on cell and tissue processes:
- the compound affects ATP metabolic process, in Neurons, Cell Line, Transformed, Intracellular Space (PMID 33512557)
- [the compound affects ATP metabolic process] which results in decreased abundance of Adenosine Triphosphate, in Neurons, Cell Line, Transformed, Intracellular Space (PMID 33512557)
- the compound results in increased cell death, in Hep G2 Cells, Spheroids, Cellular (PMID 32607615)
- the compound results in decreased cell population proliferation, in Hep G2 Cells (PMID 34642769)
- the compound results in decreased cellular metabolic process, in Kidney, Cell Line, Transformed (PMID 32607615)
- [Galactose results in increased susceptibility to the compound] which results in decreased cellular metabolic process, in Hep G2 Cells (PMID 32607615, 34642769)
- the compound results in decreased cellular respiration, in Kidney, Cell Line, Transformed (PMID 32607615)
- the compound results in decreased cellular respiration, in Hep G2 Cells (PMID 32607615)
- the compound results in decreased cellular respiration, in Neurons, Cell Line, Transformed, Mitochondria (PMID 33512557)
- the compound results in increased cellular response to DNA damage stimulus, in HCT116 Cells (PMID 19591892)
- the compound results in increased glycolytic process, in Kidney, Cell Line, Transformed (PMID 32607615)
- the compound results in increased glycolytic process, in Hep G2 Cells (PMID 32607615)
- the compound affects regulation of mitochondrial membrane potential, in Kidney, Cell Line, Transformed, Mitochondria (PMID 32607615)
- the compound affects regulation of mitochondrial membrane potential, in Hep G2 Cells, Mitochondria (PMID 32607615, 34642769)
- the compound affects regulation of mitochondrial membrane potential, in Neurons, Cell Line, Tumor, Mitochondria (PMID 33512557)

Compound: 4-chloro-N-((4-(1,1-dimethylethyl)phenyl)methyl)-3-ethyl-1-methyl-1H-pyrazole-5-carboxamide (MeSH C429623)
